Relations of Homo sapiens CPTP in Comparative Toxicogenomics Database, through Pathway Commons
Pathway Commons computed the links between genes from records about chemicals. Many just mean that two genes share a chemical or a treatment in the cited papers.

CPTP has its expression controlled by INS [PMID 28628672]; TP53 [PMID 19946333].
CPTP is affected by (-)-epigallocatechin 3-gallate [PMID 22079256]; 3-isobutyl-1-methyl-7H-xanthine [PMID 28628672]; N(alpha)-methyl-L-tryptophan [PMID 31054353]; Resveratrol [PMID 23557933]; atrazine [PMID 22378314]; benzo[a]pyrene [PMID 27901495]; bisphenol A [PMID 28628672]; dexamethasone [PMID 28628672]; doxorubicin [PMID 29803840]; indometacin [PMID 28628672]; iron dichloride [PMID 35984750]; paracetamol [PMID 26690555]; potassium chromate [PMID 22079256]; sunitinib [PMID 31533062].